lincomycin A biosynthesis

Organisms with evidence: Streptomyces lincolnensis
Source: MetaCyc
The source copy stores no step order; order and directions below are inferred from shared metabolites.

Steps:
1. L-tyrosine + hydrogen peroxide => L-dopa + H2O (EC 1.11.2.6; RXN-21208)
   enzyme: L-tyrosine peroxygenase [Streptomyces lincolnensis], encoded by lmbB2 (Q54355)
2. L-dopa + oxygen => H+ + 2,3-seco-dopa (EC 1.13.11.30; STIZOLOBINATE-SYNTHASE-RXN)
   enzyme: L-dopa 2,3-dioxygenase [Streptomyces lincolnensis], encoded by LmbB1 (Q54354); cofactors: Fe2+
3. 2,3-seco-dopa => 4-[(1Z)-3-carboxylato-3-oxoprop-1-en-1-yl]-2,3-dihydro-1H-pyrrole-2-carboxylate + H2O (RXN-12854; spontaneous)
4. 4-[(1Z)-3-carboxylato-3-oxoprop-1-en-1-yl]-2,3-dihydro-1H-pyrrole-2-carboxylate + H2O => (2S)-4-ethenyl-2,3-dihydro-1H-pyrrole-2-carboxylate + oxalate + H+ (RXN-12859)
   enzyme: 4-[(1E)-3-carboxy-3-oxoprop-1-en-1-yl]-2,3-dihydro-1H-pyrrole-2-carboxylate hydrolase [Streptomyces lincolnensis], encoded by lmbA
5. S-adenosyl-L-methionine + (2S)-4-ethenyl-2,3-dihydro-1H-pyrrole-2-carboxylate => S-adenosyl-L-homocysteine + (2S)-4-(prop-1-en-1-yl)-2,3-dihydro-1H-pyrrole-2-carboxylate + H+ (EC 2.1.1.-; RXN-21205)
   enzyme: lincomycin C-methyltransferase [Streptomyces lincolnensis], encoded by lmbW (Q54376)
6. (2S)-4-(prop-1-en-1-yl)-2,3-dihydro-1H-pyrrole-2-carboxylate => (2S)-4-propylidene-2,3-dihydropyrrole-2-carboxylate + H+ (RXN-21206)
   enzyme: (2S)-4-propylidene-2,3-dihydropyrrole-2-carboxylate isomerase [Streptomyces lincolnensis], encoded by lmbX (Q54378)
7. (2S)-4-propylidene-2,3-dihydropyrrole-2-carboxylate + a reduced factor 420 => (2S)-4-propyl-2,3-dihydro-1H-pyrrole-2-carboxylate + an oxidized factor 420 (RXN-21207)
   enzyme: (2S)-4-propylidene-2,3-dihydropyrrole-2-carboxylate reductase [Streptomyces lincolnensis], encoded by lmbY (Q54379)
8. (2S)-4-propyl-2,3-dihydro-1H-pyrrole-2-carboxylate + a reduced factor 420 + H+ => 4-propyl-L-proline + an oxidized factor 420 (RXN-12860)
   enzyme: (2S)-4-propyl-2,3-dihydro-1H-pyrrole-2-carboxylate reductase [Streptomyces lincolnensis], encoded by lmbY (Q54379)
9. 4-propyl-L-proline + ATP + H+ => (4-propyl-L-prolyl)adenylate + diphosphate (EC 2.7.7.-; RXN-21209)
   enzyme: 4-propyl-L-proline adenylase [Streptomyces lincolnensis], encoded by lmbC (Q54356)
10. (4-propyl-L-prolyl)adenylate + a holo-[4-propyl-L-proline-carrier protein] => (4-propyl-L-prolyl)-[4-propyl-L-proline-carrier protein] + AMP + H+ (RXN-21210)
   enzyme: 4-propyl-L-proline carrier protein [Streptomyces lincolnensis], encoded by lmbN (A9Y8S4)
   follows step 22
11. β-D-fructofuranose 6-phosphate <=> keto-D-fructose 6-phosphate (RXN-14812; spontaneous)
12. keto-D-fructose 6-phosphate + D-ribose 5-phosphate => D-glycero-D-altro-octulose 8-phosphate + D-glyceraldehyde 3-phosphate (EC 2.2.1.-; RXN-15790)
   enzyme: D-ribose 5-phosphate:D-fructose 6-phosphate transaldolase [Streptomyces lincolnensis], encoded by lmbR (A9Y8S9)
13. D-sedoheptulose 7-phosphate + D-ribose 5-phosphate => D-glycero-D-altro-octulose 8-phosphate + D-erythrose 4-phosphate (EC 2.2.1.-; RXN-15789)
   enzyme: D-ribose 5-phosphate:D-sedoheptulose 7-phosphate transaldolase [Streptomyces lincolnensis], encoded by lmbR (A9Y8S9)
14. D-glycero-D-altro-octulose 8-phosphate => aldehydo-octose 8-phosphate (EC 5.3.1.-; RXN-15791)
   enzyme: octulose 8-phosphate isomerase [Streptomyces lincolnensis], encoded by lmbN (A9Y8S4)
   follows step 12
15. aldehydo-octose 8-phosphate <=> D-erythro-D-gluco-octose 8-phosphate (RXN-15792; spontaneous)
16. D-erythro-D-gluco-octose 8-phosphate + ATP => D-erythro-D-gluco-octose α-1,8-bisphosphate + ADP + H+ (EC 2.7.1.-; RXN-15793)
   enzyme: octose 8-phosphate kinase [Streptomyces lincolnensis], encoded by lmbP (A9Y8S6)
17. D-erythro-D-gluco-octose α-1,8-bisphosphate + H2O => D-erythro-D-gluco-octose α-1-phosphate + phosphate (EC 3.1.3.-; RXN-15794)
   enzyme: octose 1,8-bisphosphate phosphatase [Streptomyces lincolnensis], encoded by lmbK (Q54364)
18. D-erythro-D-gluco-octose α-1-phosphate + GTP + H+ => GDP-D-erythro-α-D-gluco-octose + diphosphate (EC 2.7.7.-; RXN-15795)
   enzyme: octose 1-phosphate guanylyltransferase [Streptomyces lincolnensis], encoded by lmbO (A9Y8S7)
19. GDP-D-erythro-α-D-gluco-octose => GDP-D-alpha-D-lincosamide (RXN-21212)
   no enzyme is linked to this step in the database
20. ergothioneyl-N-demethyllincomycin + mycothiol => ergothioneine + 1-(mycothiol-S-yl)-N-demethyllincomycin (RXN-21213)
   enzyme: ergothioneyl-N-demethyllincomycin:mycothiol N-demethyllincomycintransferase [Streptomyces lincolnensis], encoded by lmbV (Q54375)
   follows step 22
21. GDP-D-alpha-D-lincosamide + ergothioneine => ergothioneyl-D-alpha-D-lincosamide + GDP + H+ (RXN-21211)
   enzyme: lincosamide-ergothioneine transferase [Streptomyces lincolnensis], encoded by lmbT (Q54374)
   follows step 19
22. (4-propyl-L-prolyl)-[4-propyl-L-proline-carrier protein] + ergothioneyl-D-alpha-D-lincosamide => ergothioneyl-N-demethyllincomycin + a holo-[4-propyl-L-proline-carrier protein] + H+ (RXN-12851)
   enzyme: demethyllincomycin synthase [Streptomyces lincolnensis], encoded by lmbD (Q54357)
   follows step 10
23. 1-(mycothiol-S-yl)-N-demethyllincomycin + H2O => N-demethyllincomycin mercapturate + 1-(2-amino-2-deoxy-α-D-glucopyranosyl)-1D-myo-inositol (EC 3.5.1.115; RXN-21214)
   enzyme: 1-(mycothiol-S-yl)-N-demethyllincomycin amidase [Streptomyces lincolnensis], encoded by lmbE (Q54358)
   follows step 20
24. N-demethyllincomycin mercapturate + H2O => N-demethyllincomycin-S-cysteine conjugate + acetate (RXN-21217)
   no enzyme is linked to this step in the database
25. N-demethyllincomycin-S-cysteine conjugate + S-adenosyl-L-methionine => lincomycin-S-cysteine conjugate + S-adenosyl-L-homocysteine + H+ (EC 2.1.1.-; RXN-12852)
   enzyme: N-demethyllincomycin methyltransferase [Streptomyces lincolnensis], encoded by lmbJ (Q54363)
26. lincomycin-S-cysteine conjugate + H2O => S-demethyllincomycin + L-serine (RXN-21215)
   enzyme: lincomycin-S-cysteine conjugate serine-hydrolase [Streptomyces lincolnensis], encoded by lmbF (Q54359)
27. S-adenosyl-L-methionine + S-demethyllincomycin => S-adenosyl-L-homocysteine + lincomycin A + H+ (EC 2.1.1.-; RXN-21216)
   enzyme: lincomycin S-methyltransferase [Streptomyces lincolnensis], encoded by lmbG (Q54360)

Genes (19): lmbB2, LmbB1, lmbA, lmbW, lmbX, lmbY, lmbC, lmbN, lmbR, lmbP, lmbK, lmbO, lmbV, lmbT, lmbD, lmbE, lmbJ, lmbF, lmbG

Identifier: PWY-6955
Pathway class: Antibiotic Biosynthesis
Expected taxonomic range: Bacteria
